Organism: Homo sapiens

Regulation collected from pathway and interaction resources:
- PXN (Paxillin) activates [this gene product] [Adhesome, BioGRID, HINT, HPRD, IntAct, SPIKE, Wang; PMID 11251077, 11304546, 16628223, 22728435]
- PAK1 (Serine/threonine-protein kinase PAK 1) acts on [this gene product] [Adhesome, HINT, HPRD, IntAct, NetPath, PhosphoPoint, SPIKE, Wang; PMID 11157752, 16628223, 35271311]
- GRK2 (G protein-coupled receptor kinase 2) acts on [this gene product] [HPRD, PhosphoPoint, SPIKE; PMID 10896954, 16189514]
- PAK3 (Serine/threonine-protein kinase PAK 3) acts on [this gene product] [HPRD, PhosphoPoint; PMID 10896954]
- PTPN12 (Tyrosine-protein phosphatase non-receptor type 12) inhibits [this gene product] [SIGNOR; PMID 16317044]
- Signalling regulators without a cited paper, each acts on [this gene product]: ATM [PhosphoSite, iPTMnet]; TGFBR1 [PhosphoPoint]
- Signalling regulators without a cited paper, each activates [this gene product]: AURKB, FYN, PTK2, SRC, YES1 [Wang]
- AR (Androgen receptor) regulates transcription of [this gene product] [HTRIdb; PMID 20610535]
- FOXP3 (Forkhead box protein P3) regulates transcription of [this gene product] [HTRIdb; PMID 20554955]
- Phosphorylation at Thr195 by ATM [PhosphoSite]
- Dephosphorylation at Tyr286 by PTPN12 [SIGNOR; PMID 16317044]
- Phosphorylation at Tyr286 by PTPN12 [SIGNOR; PMID 16317044]
- Phosphorylation at Ser384 by ATM [PhosphoSite]
- Dephosphorylation at Tyr392 by PTPN12 [SIGNOR; PMID 16317044]
- Phosphorylation at Tyr392 by PTPN12 [SIGNOR; PMID 16317044]
- Dephosphorylation at Tyr592 by PTPN12 [SIGNOR; PMID 16317044]
- Phosphorylation at Tyr592 by PTPN12 [SIGNOR; PMID 16317044]
- Binding partners, no direction known: ARHGEF6 [HINT, HuRI, IntAct, Wang; PMID 33961781, 32296183]; ARHGEF7 [Adhesome, HINT, HPRD, IntAct, NetPath, SPIKE, Wang; PMID 10428811, 10896954, 11157752, 16628223, 21295525, 15212761, 33961781, 35271311]; GIT1 [Adhesome, HINT, HPRD, Lit-BM-17, SPIKE; PMID 12473661, 16628223, 33961781]; IKBKG [InnateDB, IntAct, Lit-BM-17; PMID 21988832]; NCK2 [Adhesome, Wang; PMID 26186194]; PAK2 [HINT, IntAct, SPIKE; PMID 17353931, 26496610, 35271311, 17145710]; TGFB1I1 [Adhesome, HPRD, Wang; PMID 10330411]; TNIP1 [InnateDB, Lit-BM-17; PMID 21988832]; TRAF1 [InnateDB, Lit-BM-17; PMID 21988832]; TSN [InnateDB, Lit-BM-17; PMID 21988832]

Intercellular roles and location: intracellular
NetPath pathways: Epidermal growth factor receptor (EGFR); T Cell Receptor (TCR)

Target: GIT2
Identifier: Q14161
Protein name: ARF GTPase-activating protein GIT2